Carnitine metabolism in Escherichia coli O127:H6 (strain E2348/69 / EPEC)

Class: Amine and polyamine metabolism

Member: Crotonobetainyl-CoA reductase, gene caiA (E2348C_0040), UniProt B7UI85, EC 1.3.8.13
  4-(trimethylamino)butanoyl-CoA + oxidized [electron-transfer flavoprotein] + H(+) = crotonobetainyl-CoA + reduced [electron-transfer flavoprotein] [RHEA:51584]
  Cofactors: FAD
  Location: Cytoplasm
  Function: Catalyzes the reduction of crotonobetainyl-CoA to gamma-butyrobetainyl-CoA.
  Evidence for the pathway: by sequence model
Member: L-carnitine CoA-transferase, gene caiB (E2348C_0039), UniProt B7UI84, EC 2.8.3.21
  crotonobetainyl-CoA + (R)-carnitine = crotonobetaine + (R)-carnitinyl-CoA [RHEA:28526]
  4-(trimethylamino)butanoyl-CoA + (R)-carnitine = (R)-carnitinyl-CoA + 4-(trimethylamino)butanoate [RHEA:28418]
  Location: Cytoplasm
  Function: Catalyzes the reversible transfer of the CoA moiety from gamma-butyrobetainyl-CoA to L-carnitine to generate L-carnitinyl-CoA and gamma-butyrobetaine. Is also able to catalyze the reversible transfer of the CoA moiety from gamma-butyrobetainyl-CoA or L-carnitinyl-CoA to crotonobetaine to generate crotonobetainyl-CoA.
  Evidence for the pathway: by sequence model
Member: Crotonobetaine/carnitine--CoA ligase, gene caiC (E2348C_0038), UniProt B7UI83, EC 6.2.1.48
  4-(trimethylamino)butanoate + ATP + CoA = 4-(trimethylamino)butanoyl-CoA + AMP + diphosphate [RHEA:55960]
  crotonobetaine + ATP + CoA = crotonobetainyl-CoA + AMP + diphosphate [RHEA:30079]
  (R)-carnitine + ATP + CoA = (R)-carnitinyl-CoA + AMP + diphosphate [RHEA:28514]
  Function: Catalyzes the transfer of CoA to carnitine, generating the initial carnitinyl-CoA needed for the CaiB reaction cycle. Also has activity toward crotonobetaine and gamma-butyrobetaine.
  Evidence for the pathway: by sequence model
Member: Carnitine operon protein CaiE, gene caiE (E2348C_0036), UniProt B7UI81
  Function: Overproduction of CaiE stimulates the activity of CaiB and CaiD.
  Evidence for the pathway: by sequence model
Member: L-carnitine/gamma-butyrobetaine antiporter, gene caiT (E2348C_0041), UniProt B7UI86
  4-(trimethylamino)butanoate(in) + (R)-carnitine(out) = 4-(trimethylamino)butanoate(out) + (R)-carnitine(in) [RHEA:29427]
  Location: Cell inner membrane; Multi-pass membrane protein
  Function: Catalyzes the exchange of L-carnitine for gamma-butyrobetaine.
  Evidence for the pathway: by sequence model
Member: Protein FixA, gene fixA (E2348C_0042), UniProt B7UI87
  Function: Required for anaerobic carnitine reduction. May bring reductant to CaiA.
  Evidence for the pathway: by sequence model
Member: Protein FixB, gene fixB (E2348C_0043), UniProt B7UI88
  Function: Required for anaerobic carnitine reduction. May bring reductant to CaiA.
  Evidence for the pathway: by sequence model
